glycosaminoglycan degradation locus of Xanthomonas campestris pv. campestris (PUL0387)

Experimentally studied polysaccharide utilization locus (dbCAN-PUL).
Substrate: glycosaminoglycan
Direction: degradation
Organism: Xanthomonas campestris pv. campestris
Genome: NC_003902.1, 4057997-4068416
Loci: XCC3408-XCC3414
Evidence: gene deletion mutant and growth assay, qRT-PCR, GlcNAc phosphorylation assays
PMID: 20081036
CAZyme families: CE9
Paper: Identification and regulation of the N-acetylglucosamine utilization pathway of the plant pathogenic bacterium Xanthomonas campestris pv. campestris. 20081036, J Bacteriol. 2010 Mar;192(6):1487-97. doi: 10.1128/JB.01418-09. Epub 2010 Jan 15.

Xanthomonas campestris pv. campestris, the causal agent of black rot disease of brassicas, is known for its ability to catabolize a wide range of plant compounds. This ability is correlated with the presence of specific carbohydrate utilization loci containing TonB-dependent transporters (CUT loci) devoted to scavenging specific carbohydrates. In this study, we demonstrate that there is an X. campestris pv. campestris CUT system involved in the import and catabolism of N-acetylglucosamine (GlcNAc). Expression of genes belonging to this GlcNAc CUT system is under the control of GlcNAc via the LacI family NagR and GntR family NagQ regulators. Analysis of the NagR and NagQ regulons confirmed that GlcNAc utilization involves NagA and NagB-II enzymes responsible for the conversion of GlcNAc-6-phosphate to fructose-6-phosphate. Mutants with mutations in the corresponding genes are sensitive to GlcNAc, as previously reported for Escherichia coli. This GlcNAc sensitivity and analysis of the NagQ and NagR regulons were used to dissect the X. campestris pv. campestris GlcNAc utilization pathway. This analysis revealed specific features, including the fact that uptake of GlcNAc through the inner membrane occurs via a major facilitator superfamily transporter and the fact that this amino sugar is phosphorylated by two proteins belonging to the glucokinase family, NagK-IIA and NagK-IIB. However, NagK-IIA seems to play a more important role in GlcNAc utilization than NagK-IIB under our experimental conditions. The X. campestris pv. campestris GlcNAc NagR regulon includes four genes encoding TonB-dependent active transporters (TBDTs). However, the results of transport experiments suggest that GlcNAc passively diffuses through the bacterial envelope, an observation that calls into question whether GlcNAc is a natural substrate for these TBDTs and consequently is the source of GlcNAc for this nonchitinolytic plant-associated bacterium.

Genes in order:

XCC_RS17655, 1-2574 (-): transporter, TC 1.B.14.12.2
XCC_RS17660, 3345-4676 (-): peptidase S41
XCC_RS17665 (nagA), 5030-6184 (-): CAZyme, CE9
XCC_RS17670, 6187-7215 (-): signal transduction protein, SIS,SIS
XCC_RS17675, 7222-8289 (-): transcription factor, LacI,DBD-SUPERFAMILY + 0036955
XCC_RS17680, 8330-9607 (-): transporter, TC 2.A.1.7.9
XCC_RS17685, 9653-10408 (-): transcription factor, GntR,DBD-SUPERFAMILY + 0037767